iND750: Methane Metabolism
Organism: Saccharomyces cerevisiae S288C
2 reactions and 4 genes.

1. S-Formylglutathione hydralase (SFGTHi), EC 3.1.2.12
   S-Formylglutathione + H2O <-> Formate + Reduced glutathione + H+  (cytosol)
   Genes: YJL068C

2. Formate dehydrogenase (FDH), EC 1.2.1.2
   Formate + NAD+ -> CO2 + NADH  (cytosol)
   Genes: FDH2 [YPL275W] or YPL276W or FDH1 [YOR388C]